Organism: Escherichia coli O127:H6 (strain E2348/69 / EPEC)

Regulator: HTH-type transcriptional regulator BetI, gene betI (E2348C_0275), UniProt B7UJG6
  Function: Repressor involved in the biosynthesis of the osmoprotectant glycine betaine. It represses transcription of the choline transporter BetT and the genes of BetAB involved in the synthesis of glycine betaine (By similarity).

Sub-pathway: betaine aldehyde from choline (cytochrome c reductase route)
Step 1 of 1: Oxygen-dependent choline dehydrogenase, gene betA (E2348C_0273), UniProt B7UJG4, EC 1.1.99.1, 1.2.1.8
  choline + A = betaine aldehyde + AH2 [RHEA:17433]
  betaine aldehyde + NAD(+) + H2O = glycine betaine + NADH + 2 H(+) [RHEA:15305]
  Cofactors: FAD
  Evidence for the pathway: by sequence model

Sub-pathway: betaine from betaine aldehyde
Step 1 of 1: Betaine aldehyde dehydrogenase, gene betB (E2348C_0274), UniProt B7UJG5, EC 1.2.1.8
  betaine aldehyde + NAD(+) + H2O => glycine betaine + NADH + 2 H(+) [RHEA:15305]
  Cofactors: K(+)
  Evidence for the pathway: by sequence model

Pathway: betaine biosynthesis via choline pathway (amine and polyamine biosynthesis) in Escherichia coli O127:H6 (strain E2348/69 / EPEC).
